Zakhartsev2022 - Constraint-based model of metabolism of Atlantic salmon (Salmo salar) (BioModels MODEL2207070001)

SALARECON links the Atlantic salmon genome to metabolic fluxes and growth, focusing on energy, amino acid, and nucleotide metabolism.
Publication: SALARECON connects the Atlantic salmon genome to growth and feed efficiency. | Zakhartsev M, Rotnes F, Gulla M, Øyås O, van Dam JCJ, Suarez-Diez M, Grammes F, Hafþórsson RA, van Helvoirt W, Koehorst JJ, Schaap PJ, Jin Y, Mydland LT, Gjuvsland AB, Sandve SR, Martins Dos Santos VAP, Jon Olav Vik | PLoS computational biology , 6/ 2022 , Volume 18 , Issue 6 , pages: e1010194 , DOI: 10.1371/journal.pcbi.1010194 | Faculty of Chemistry, Biotechnology and Food Science, Norwegian University of Life Sciences (NMBU), Ås, Norway. | Atlantic salmon (Salmo salar) is the most valuable farmed fish globally and there is much interest in optimizing its genetics and rearing conditions for growth and feed efficiency. Marine feed ingredients must be replaced to meet global demand, with challenges for fish health and sustainability. Metabolic models can address this by connecting genomes to metabolism, which converts nutrients in the feed to energy and biomass, but such models are currently not available for major aquaculture species such as salmon. We present SALARECON, a model focusing on energy, amino acid, and nucleotide metabolism that links the Atlantic salmon genome to metabolic fluxes and growth. It performs well in standardized tests and captures expected metabolic (in)capabilities. We show that it can explain observed hypoxic growth in terms of metabolic fluxes and apply it to aquaculture by simulating growth with commercial feed ingredients. Predicted limiting amino acids and feed efficiencies agree with data, and the model suggests that marine feed efficiency can be achieved by supplementing a few amino acids to plant- and insect-based feeds. SALARECON is a high-quality model that makes it possible to simulate Atlantic salmon metabolism and growth. It can be used to explain Atlantic salmon physiology and address key challenges in aquaculture such as development of sustainable feeds.

Format: SBML (L3V1)

Annotations: hasProperty; Mathematical Modelling Ontology Constraint-based model